Relations of Homo sapiens CAPN7 in Comparative Toxicogenomics Database, through Pathway Commons
Pathway Commons computed the links between genes from records about chemicals. Many just mean that two genes share a chemical or a treatment in the cited papers.

CAPN7 changes the state of SMN1; SMN2.
CAPN7 has its expression controlled by PPARA [PMID 19710929].
CAPN7 is affected by 2,2',4,4'-Tetrabromodiphenyl ether [PMID 31675489]; 2,4,6-tribromophenol [PMID 31675489]; 3,3',5,5'-tetrabromobisphenol A [PMID 31675489]; CGP 52608 [PMID 28238834]; Selenium [PMID 19244175]; Vitamin E [PMID 19244175]; aloxistatin [PMID 30910806]; benzo[a]pyrene diol epoxide I [PMID 19150397]; bisphenol A [PMID 31675489]; calcitriol [PMID 16002434]; copper(II) sulfate [PMID 19549813]; crocidolite asbestos [PMID 29523930]; cyclosporin A [PMID 20106945]; dicrotophos [PMID 28302478]; doxorubicin [PMID 29803840]; ethyl methanesulfonate [PMID 23649840]; formaldehyde [PMID 23649840]; methyl methanesulfonate [PMID 23649840]; methylmercury chloride [PMID 28001369]; pirinixic acid [PMID 19710929]; piroxicam [PMID 21858171]; sunitinib [PMID 31533062]; tert-butyl hydroperoxide [PMID 15336504]; valproic acid [PMID 23179753, 29154799].
CAPN7 is in a complex with RORA.